Transcription factor: Daxx (Fas death domain-associated protein)
Species: Mus musculus
Database: TRRUST v2
Content: regulatory links found by sentence-based text mining and checked by hand

Activated targets (1):
- Nr5a1 (nuclear receptor subfamily 5, group A, member 1): PMID 22199361

Repressed targets (1):
- Trp53 (transformation related protein 53): PMID 15364927

Targets, direction not stated (3):
- Birc2 (baculoviral IAP repeat-containing 2): PMID 16982744
- Birc3 (baculoviral IAP repeat-containing 3): PMID 16982744
- Mapk8ip1 (mitogen-activated protein kinase 8 interacting protein 1): PMID 15878163
